Butoxamine
Rattus norvegicus, Comparative Toxicogenomics Database, MeSH D002078

Effects on cell and tissue processes:
- Butoxamine inhibits the reaction [Isoproterenol inhibits the reaction [AGT protein results in increased cell population proliferation]], in Aorta, Muscle, Smooth, Vascular, Cells, Cultured (PMID 19483313)
